MNXR136836: 4-hydroxyphenyl-beta-hydroxypropionyl-coa lyase

Reaction: acetyl-CoA (MNXM1104266) + 4-hydroxybenzaldehyde (MNXM577) = 4-hydroxyphenyl-beta-hydroxypropionyl-coa (MNXM91997)
Not balanced or not checked.
Compounds:
- acetyl-CoA (MNXM1104266; chebi:57288), C23H34N7O17P3S, charge -4, SMILES CC(=O)SCCNC(=O)CCNC(=O)[C@H](O)C(C)(C)COP(=O)([O-])OP(=O)([O-])OC[C@H]1O[C@@H](N2C=NC3=C2N=CN=C3N)[C@H](O)[C@@H]1OP(=O)([O-])[O-]
- 4-hydroxybenzaldehyde (MNXM577; chebi:17597), C7H6O2, charge 0, SMILES O=CC1=CC=C(O)C=C1
- 4-hydroxyphenyl-beta-hydroxypropionyl-coa (MNXM91997; seedM:cpd16656)

The same reaction in each source database:
- ModelSEED rxn12248 (4-hydroxyphenyl-beta-hydroxypropionyl-coa lyase; RXNIM-6173): 4-hydroxyphenyl-beta-hydroxypropionyl-coa = Acetyl-CoA + H+ + p-Hydroxybenzaldehyde
